Cellular metabolic pathways and the regulation of histone Kl-la
Biochemistry and regulation of histone lysine l-lactylation. Xinlei Sheng, et al. Nat Rev Mol Cell Biol. 2026 Feb;27(2). PMC12920031, F4

Glucose enters the cytoplasm through transmembrane glucose transporters (GLUTs) and undergoes glycolysis to produce pyruvate, which can either enter the tricarboxylic acid (TCA) cycle in the mitochondria to generate acetyl-CoA or be converted to l-lactate by lactate dehydrogenases (LDH). l-lactate can also enter the cell through monocarboxylate transporters (MCTs). In the nucleus, GTP-specific succinyl-CoA synthetase (GTPSCS) converts l-lactate to l-lactyl-CoA, which is then used by the indicated writers to transfer the l-lactyl group to Lys residues of histone proteins. ATP-citrate synthase (ACLY) can convert citrate to acetyl-CoA, and acetyl-CoA synthetase 2 (ACSS2) can convert acetate to acetyl-CoA; both sources of acetyl-CoA can be used for histone Lys acetylation (Kac). Histone Lys l-lactylation (Kl-la) and Kac can be recognized by their respective reader proteins to mediate downstream effects. Histone Kl-la can be removed by the indicated erasers. CBP, CREB-binding protein; HDAC, histone deacetylase; HAT, histone acetyltransferase; KAT, lysine acetyltransferase; SIRT, sirtuin

Automatic matches of the figure's words to Homo sapiens gene names (unchecked): KAT5, KAT8, KAT2A, KAT7, TRIM33, DPF2, ACLY, ACSS2, HDAC3, HDAC2, HDAC1, SIRT2, SIRT3, SIRT1, SIRT6
